Organism: Actinobacillus pleuropneumoniae serotype 7 (strain AP76)

Sub-pathway: precorrin-2 from uroporphyrinogen III
Step 1 of 1: Siroheme synthase, gene cysG (APP7_1934), UniProt B3GZA0, EC 2.1.1.107, 1.3.1.76, 4.99.1.4
  uroporphyrinogen III + 2 S-adenosyl-L-methionine = precorrin-2 + 2 S-adenosyl-L-homocysteine + H(+) [RHEA:32459]
  precorrin-2 + NAD(+) = sirohydrochlorin + NADH + 2 H(+) [RHEA:15613]
  siroheme + 2 H(+) = sirohydrochlorin + Fe(2+) [RHEA:24360]
  Function: Multifunctional enzyme that catalyzes the SAM-dependent methylations of uroporphyrinogen III at position C-2 and C-7 to form precorrin-2 via precorrin-1. Then it catalyzes the NAD-dependent ring dehydrogenation of precorrin-2 to yield sirohydrochlorin. Finally, it catalyzes the ferrochelation of sirohydrochlorin to yield siroheme.
  Evidence for the pathway: by sequence model

Sub-pathway: sirohydrochlorin from precorrin-2
Step 1 of 1: Siroheme synthase, gene cysG (APP7_1934), UniProt B3GZA0, EC 2.1.1.107, 1.3.1.76, 4.99.1.4
  uroporphyrinogen III + 2 S-adenosyl-L-methionine = precorrin-2 + 2 S-adenosyl-L-homocysteine + H(+) [RHEA:32459]
  precorrin-2 + NAD(+) = sirohydrochlorin + NADH + 2 H(+) [RHEA:15613]
  siroheme + 2 H(+) = sirohydrochlorin + Fe(2+) [RHEA:24360]
  Evidence for the pathway: by sequence model

Sub-pathway: siroheme from sirohydrochlorin
Step 1 of 1: Siroheme synthase, gene cysG (APP7_1934), UniProt B3GZA0, EC 2.1.1.107, 1.3.1.76, 4.99.1.4
  uroporphyrinogen III + 2 S-adenosyl-L-methionine = precorrin-2 + 2 S-adenosyl-L-homocysteine + H(+) [RHEA:32459]
  precorrin-2 + NAD(+) = sirohydrochlorin + NADH + 2 H(+) [RHEA:15613]
  siroheme + 2 H(+) = sirohydrochlorin + Fe(2+) [RHEA:24360]
  Function: Multifunctional enzyme that catalyzes the SAM-dependent methylations of uroporphyrinogen III at position C-2 and C-7 to form precorrin-2 via precorrin-1. Then it catalyzes the NAD-dependent ring dehydrogenation of precorrin-2 to yield sirohydrochlorin. Finally, it catalyzes the ferrochelation of sirohydrochlorin to yield siroheme.
  Evidence for the pathway: by sequence model

Pathway: siroheme biosynthesis (porphyrin-containing compound metabolism) in Actinobacillus pleuropneumoniae serotype 7 (strain AP76).
